lysine acetyltransferase 6A
Class: enzyme
Family: Histone acetyltransferases (HATs)
Genes: human KAT6A; mouse Kat6a; rat Kat6a

Ligands:
1. PF-9363 (inhibitor, inhibition, selective; pIC50 9.6; human; PMID 37557181)
2. compound 35 [US12091406] (inhibitor, inhibition; pIC50 8.0; human)
3. omvitrastat (inhibitor, inhibition; pIC50 8.0; human)
4. prifetrastat (inhibitor, inhibition, selective; pKi 7.5; human)
5. example 5 [WO2023245150] (binding, selective; human; Degrader: DCmax >75%, DC50 <10 nM)